Axitinib
Homo sapiens, Comparative Toxicogenomics Database, MeSH D000077784

Axitinib results in decreased phosphorylation of protein:
- MAPK1, MAPK3 (PMID 27560553)

Axitinib results in decreased activity of protein:
- CYP3A4 (PMID 31299239)

Axitinib affects the activity of protein:
- TP53 (PMID 35435491)

Interactions in context:
- [Axitinib results in decreased activity of CYP3A4 protein] which results in decreased metabolism of Loperamide (PMID 31299239)
- mirdametinib promotes the reaction [Axitinib results in decreased phosphorylation of MAPK1 protein] (PMID 27560553)
- mirdametinib promotes the reaction [Axitinib results in decreased phosphorylation of MAPK3 protein] (PMID 27560553)
- Axitinib inhibits the reaction [VEGFA protein results in increased phosphorylation of NOS3 protein] (PMID 27044328)
- Axitinib inhibits the reaction [VEGFA protein results in increased phosphorylation of PAK1 protein] (PMID 27044328)

Effects on cell and tissue processes:
- Axitinib results in decreased ATP biosynthetic process, in Hepatocytes, Cells, Cultured (PMID 29655783)
- Axitinib inhibits the reaction [VEGFA protein results in increased cell chemotaxis], in Human Umbilical Vein Endothelial Cells (PMID 27044328)
- Axitinib inhibits the reaction [VEGFA protein results in increased cell population proliferation], in Human Umbilical Vein Endothelial Cells (PMID 27044328)
- Axitinib results in decreased cell population proliferation, in Human Umbilical Vein Endothelial Cells (PMID 18202011)
- Axitinib results in decreased xenobiotic metabolic process, in Microsomes, Liver (PMID 31299239)
- [Axitinib results in decreased xenobiotic metabolic process] which results in decreased metabolism of Loperamide, in Microsomes, Liver (PMID 31299239)
